serine metabolism (BRENDA pathway; reactions matched in BKMS-react)

- glucose-1-phosphatase (EC 3.1.3.10) [Escherichia coli K-12 agp, yihX]; glycerol-2-phosphatase (EC 3.1.3.19); acid phosphatase (EC 3.1.3.2) [Homo sapiens ACP7, ACP5, ACP1, ACP2, ACP3; Mus musculus Acp7, Acp5, Acp1, Acp2, Acp3; Saccharomyces cerevisiae S288C PHO3, PHO5, PHO11, PHO12, DIA3, LTP1; Escherichia coli K-12 aphA; Arabidopsis thaliana PAP10, PAP11, PAP12, PAP13, PAP15, PAP17, PAP18, PAP19, PAP20, PAP21, PAP22, PAP23]; phosphoglycerate phosphatase (EC 3.1.3.20); 4-phytase (EC 3.1.3.26); N-acylneuraminate-9-phosphatase (EC 3.1.3.29) [Homo sapiens NANP; Mus musculus Nanp]; 3-phosphoglycerate phosphatase (EC 3.1.3.38); sugar-terminal-phosphatase (EC 3.1.3.58); phosphoenolpyruvate phosphatase (EC 3.1.3.60); 3-phytase (EC 3.1.3.8) [Bacillus subtilis subsp. subtilis str. 168 phy]: D-glycerate 3-phosphate + H2O = D-glycerate + phosphate
   note: natural substrates
   ids: KEGG R01511; MetaCyc 3-PHOSPHOGLYCERATE-PHOSPHATASE-RXN; SABIO-RK 10377,1683; BRENDA BR10689,BS64594
- tryptophanase (EC 4.1.99.1) [Escherichia coli K-12 tnaA]; tyrosine phenol-lyase (EC 4.1.99.2); cystathionine beta-synthase (EC 4.2.1.22) [Homo sapiens CBS; Mus musculus Cbs; Saccharomyces cerevisiae S288C CYS4]; threonine synthase (EC 4.2.3.1) [Saccharomyces cerevisiae S288C THR4; Escherichia coli K-12 thrC; Arabidopsis thaliana TS1, TS2; Bacillus subtilis subsp. subtilis str. 168 thrC]; Diaminopropionate ammonia-lyase (EC 4.3.1.15) [Escherichia coli K-12 ygeX]; L-serine ammonia-lyase (EC 4.3.1.17) [Homo sapiens SDS, SDSL, SRR; Mus musculus Sds, Sdsl, Srr; Saccharomyces cerevisiae S288C CHA1, SDL1, YIL168W; Escherichia coli K-12 sdaA, sdaB, tdcB, tdcG; Arabidopsis thaliana SR; Bacillus subtilis subsp. subtilis str. 168 sdaAA, sdaAB]; D-Serine ammonia-lyase (EC 4.3.1.18) [Homo sapiens SRR; Mus musculus Srr; Saccharomyces cerevisiae S288C DSD1; Escherichia coli K-12 dsdA; Arabidopsis thaliana SR; Bacillus subtilis subsp. subtilis str. 168 dsdA]; threonine ammonia-lyase (EC 4.3.1.19) [Homo sapiens SDS, SDSL; Mus musculus Sds, Sdsl; Saccharomyces cerevisiae S288C CHA1, ILV1; Escherichia coli K-12 ilvA, tdcB; Arabidopsis thaliana OMR1; Bacillus subtilis subsp. subtilis str. 168 ilvA]: L-serine = pyruvate + NH3
   note: natural substrates
   ids: KEGG R00220,R00223; MetaCyc 4.3.1.17-RXN; SABIO-RK 745; BRENDA BR22832
- alanine-glyoxylate transaminase (EC 2.6.1.44) [Homo sapiens AGXT, AGXT2; Mus musculus Agxt, Agxt2; Saccharomyces cerevisiae S288C AGX1; Arabidopsis thaliana AGT2, AGT3, At3g08860, GGAT1, GGAT2, AGT1]; serine-glyoxylate transaminase (EC 2.6.1.45) [Arabidopsis thaliana AGT1]; serine-pyruvate transaminase (EC 2.6.1.51) [Homo sapiens AGXT; Mus musculus Agxt; Arabidopsis thaliana AGT1]; glutamine-phenylpyruvate transaminase (EC 2.6.1.64) [Homo sapiens KYAT1; Mus musculus Kyat1]; amine transaminase (EC 2.6.1.B16): L-serine + pyruvate = 3-hydroxypyruvate + L-alanine
   note: natural substrates
   ids: KEGG R00585; MetaCyc SERINE--PYRUVATE-AMINOTRANSFERASE-RXN; SABIO-RK 985; BRENDA BR47698
- L-serine ammonia-lyase (EC 4.3.1.17) [Homo sapiens SDS, SDSL, SRR; Mus musculus Sds, Sdsl, Srr; Saccharomyces cerevisiae S288C CHA1, SDL1, YIL168W; Escherichia coli K-12 sdaA, sdaB, tdcB, tdcG; Arabidopsis thaliana SR; Bacillus subtilis subsp. subtilis str. 168 sdaAA, sdaAB]; alanine racemase (EC 5.1.1.1) [Escherichia coli K-12 alr, dadX; Bacillus subtilis subsp. subtilis str. 168 alr1, alr2]; amino-acid racemase (EC 5.1.1.10) [Escherichia coli K-12 ygeA; Bacillus subtilis subsp. subtilis str. 168 racX]; serine racemase (EC 5.1.1.18) [Homo sapiens SRR; Mus musculus Srr; Arabidopsis thaliana SR]: L-serine = D-serine
   note: natural substrates
   ids: KEGG R00589; MetaCyc 5.1.1.18-RXN; SABIO-RK 988; BRENDA BR48732
- phosphoserine transaminase (EC 2.6.1.52) [Homo sapiens PSAT1; Mus musculus Psat1; Saccharomyces cerevisiae S288C SER1; Escherichia coli K-12 serC; Arabidopsis thaliana PSAT1, PSAT2; Bacillus subtilis subsp. subtilis str. 168 serC]: O-phospho-L-serine + 2-oxoglutarate = 3-phosphooxypyruvate + L-glutamate
   note: natural substrates
   ids: KEGG R04173; MetaCyc PSERTRANSAM-RXN; SABIO-RK 3893; BRENDA BR47699
- O-phospho-L-serine-tRNA ligase (EC 6.1.1.27): ATP + O-phospho-L-serine + tRNACys = AMP + diphosphate + O-phospho-L-seryl-tRNACys
   note: natural substrates
   ids: SABIO-RK 15720; BRENDA BR48875
- alkaline phosphatase (EC 3.1.3.1) [Homo sapiens ALPP, ALPI, ALPG, ALPL; Mus musculus Iap, Alpg, Alpl; Saccharomyces cerevisiae S288C PHO8; Escherichia coli K-12 phoA; Bacillus subtilis subsp. subtilis str. 168 phoB, phoA, phoD]; histidinol-phosphatase (EC 3.1.3.15) [Saccharomyces cerevisiae S288C HIS2; Escherichia coli K-12 hisB; Arabidopsis thaliana HISN7; Bacillus subtilis subsp. subtilis str. 168 hisK]; protein-serine/threonine phosphatase (EC 3.1.3.16) [Homo sapiens CDC14A, CDC14B, CDC14C, CDKN3, CTDNEP1, CPPED1, CTDP1, CTDSP1, CTDSP2, CTDSPL, CTDSPL2, DUSP13A; Mus musculus Cdc14a, Cdc14b, Cdkn3, Ctdnep1, Cpped1, Ctdp1, Ctdsp1, Ctdsp2, Ctdspl, Ctdspl2, Dusp13a, Dusp13b; Saccharomyces cerevisiae S288C FCP1, NEM1, PTC6, SIT4, GLC7, PPH21, PPH22, PPG1, CNA1, CMP2, PTC1, PTC2; Escherichia coli K-12 pphA, pphB, pphC; Arabidopsis thaliana AHK4, BSL1, BSL2, BSL3, BSU1, CPL1, CPL2, CPL3, CPL4, CPL5, PHS1, DSPTP1B; Bacillus subtilis subsp. subtilis str. 168 prpC, spoIIE]; acid phosphatase (EC 3.1.3.2) [Homo sapiens ACP7, ACP5, ACP1, ACP2, ACP3; Mus musculus Acp7, Acp5, Acp1, Acp2, Acp3; Saccharomyces cerevisiae S288C PHO3, PHO5, PHO11, PHO12, DIA3, LTP1; Escherichia coli K-12 aphA; Arabidopsis thaliana PAP10, PAP11, PAP12, PAP13, PAP15, PAP17, PAP18, PAP19, PAP20, PAP21, PAP22, PAP23]; phosphoglycerate phosphatase (EC 3.1.3.20); 4-phytase (EC 3.1.3.26); N-acylneuraminate-9-phosphatase (EC 3.1.3.29) [Homo sapiens NANP; Mus musculus Nanp]; phosphoserine phosphatase (EC 3.1.3.3) [Homo sapiens PSPH; Mus musculus Psph; Saccharomyces cerevisiae S288C SER2; Escherichia coli K-12 serB; Arabidopsis thaliana IPSP, PSP; Bacillus subtilis subsp. subtilis str. 168 araL, serB, rsbP, rsbU, rsbX]; protein-tyrosine-phosphatase (EC 3.1.3.48) [Homo sapiens CDC14A, CDC14B, CDC14C, CDKN3, DUSP13A, DUSP13B, DUSP10, DUSP12, DUSP14, DUSP15, DUSP16, DUSP18; Mus musculus Cdc14a, Cdc14b, Cdkn3, Dusp13a, Dusp13b, Dusp10, Dusp12, Dusp14, Dusp15, Dusp18, Dusp19, Dusp1; Saccharomyces cerevisiae S288C CDC14, YER134C, MIH1, MSG5, OCA1, OCA6, LTP1, PPS1, PTP1, PTP2, PTP3, YVH1; Escherichia coli K-12 etp, wzb; Arabidopsis thaliana CDC25, PHS1, DSPTP1B, DSPTP1, EYA, IBR5, MKP1, PTEN1, PTEN2A, PTEN2B, PTP1, RLPH2; Bacillus subtilis subsp. subtilis str. 168 yfkJ, ywqE]; phosphoethanolamine/phosphocholine phosphatase (EC 3.1.3.75) [Homo sapiens PHOSPHO1, ALPL; Mus musculus Phospho1, Alpl]; 3-phytase (EC 3.1.3.8) [Bacillus subtilis subsp. subtilis str. 168 phy]: O-phosphoserine + H2O = serine + phosphate
   note: see R02853 (D-form); natural substrates
   ids: KEGG R00582; MetaCyc RXN0-5114; SABIO-RK 10330,983; BRENDA BS364502
- hydroxyphenylpyruvate reductase (EC 1.1.1.237) [Escherichia coli K-12 hcxB]; glyoxylate reductase (EC 1.1.1.26) [Saccharomyces cerevisiae S288C GOR1]; L-lactate dehydrogenase (EC 1.1.1.27) [Homo sapiens LDHAL6A, LDHAL6B, LDHA, LDHB, LDHC; Mus musculus Ldha, Ldhb, Ldhc; Bacillus subtilis subsp. subtilis str. 168 ldh]; D-lactate dehydrogenase (EC 1.1.1.28) [Escherichia coli K-12 ldhA]; glycerate dehydrogenase (EC 1.1.1.29) [Arabidopsis thaliana HPR]; L-serine 3-dehydrogenase (NAD+) (EC 1.1.1.387); 2-hydroxy-3-oxopropionate reductase (EC 1.1.1.60) [Escherichia coli K-12 garR, glxR]; glyoxylate reductase (NADP+) (EC 1.1.1.79) [Homo sapiens GRHPR; Mus musculus Grhpr; Saccharomyces cerevisiae S288C GOR1; Escherichia coli K-12 ghrA, ghrB; Arabidopsis thaliana GLYR1, GLYR2, HPR2, HPR3]; hydroxypyruvate reductase (EC 1.1.1.81) [Homo sapiens GRHPR; Mus musculus Grhpr; Saccharomyces cerevisiae S288C GOR1; Escherichia coli K-12 ghrA, ghrB; Arabidopsis thaliana HPR2, HPR3]; oxaloglycolate reductase (decarboxylating) (EC 1.1.1.92): D-glycerate + NAD+ = hydroxypyruvate + NADH + H+
   note: NADP+ (see R01392); natural substrates
   ids: KEGG R01388; MetaCyc GLYCERATE-DEHYDROGENASE-RXN,HYDROXYPYRUVATE-REDUCTASE-RXN_WOP; SABIO-RK 426,9902; BRENDA BR29292,BS188418_WOP
-  (EC 1.1.1); gluconate 2-dehydrogenase (EC 1.1.1.215) [Escherichia coli K-12 ghrB; Bacillus subtilis subsp. subtilis str. 168 yvcT]; hydroxyphenylpyruvate reductase (EC 1.1.1.237) [Escherichia coli K-12 hcxB]; glyoxylate reductase (EC 1.1.1.26) [Saccharomyces cerevisiae S288C GOR1]; L-lactate dehydrogenase (EC 1.1.1.27) [Homo sapiens LDHAL6A, LDHAL6B, LDHA, LDHB, LDHC; Mus musculus Ldha, Ldhb, Ldhc; Bacillus subtilis subsp. subtilis str. 168 ldh]; glycerate dehydrogenase (EC 1.1.1.29) [Arabidopsis thaliana HPR]; 2-hydroxy-3-oxopropionate reductase (EC 1.1.1.60) [Escherichia coli K-12 garR, glxR]; glyoxylate reductase (NADP+) (EC 1.1.1.79) [Homo sapiens GRHPR; Mus musculus Grhpr; Saccharomyces cerevisiae S288C GOR1; Escherichia coli K-12 ghrA, ghrB; Arabidopsis thaliana GLYR1, GLYR2, HPR2, HPR3]; hydroxypyruvate reductase (EC 1.1.1.81) [Homo sapiens GRHPR; Mus musculus Grhpr; Saccharomyces cerevisiae S288C GOR1; Escherichia coli K-12 ghrA, ghrB; Arabidopsis thaliana HPR2, HPR3]; ketol-acid reductoisomerase (NADP+) (EC 1.1.1.86) [Saccharomyces cerevisiae S288C ILV5; Escherichia coli K-12 ilvC; Arabidopsis thaliana At3g58610; Bacillus subtilis subsp. subtilis str. 168 ilvC]; oxaloglycolate reductase (decarboxylating) (EC 1.1.1.92): D-glycerate + NADP+ = hydroxypyruvate + NADPH + H+
   note: NAD+ (see R01388); natural substrates
   ids: KEGG R01392; MetaCyc HYDROXYPYRUVATE-REDUCTASE-RXN,RXN0-300; SABIO-RK 427; BRENDA BR29341,BS187804
- glycerate 2-kinase (EC 2.7.1.165) [Escherichia coli K-12 garK]; glycerate 3-kinase (EC 2.7.1.31) [Homo sapiens GLYCTK; Mus musculus Glyctk; Escherichia coli K-12 glxK; Arabidopsis thaliana GLYK; Bacillus subtilis subsp. subtilis str. 168 glxK]: ATP + D-glycerate = ADP + 3-phospho-D-glycerate
   note: natural substrates
   ids: KEGG R01514; MetaCyc GLY3KIN-RXN; SABIO-RK 428; BRENDA BR47771,BS370516,BS396474
- glycerate 2-kinase (EC 2.7.1.165) [Escherichia coli K-12 garK]: ATP + D-glycerate = ADP + 2-phospho-D-glycerate
   note: natural substrates
   ids: KEGG R08572; MetaCyc GKI-RXN; SABIO-RK 11393; BRENDA BR48991
- Diaminopropionate ammonia-lyase (EC 4.3.1.15) [Escherichia coli K-12 ygeX]; D-Serine ammonia-lyase (EC 4.3.1.18) [Homo sapiens SRR; Mus musculus Srr; Saccharomyces cerevisiae S288C DSD1; Escherichia coli K-12 dsdA; Arabidopsis thaliana SR; Bacillus subtilis subsp. subtilis str. 168 dsdA]: D-Serine = pyruvate + NH3
   note: natural substrates
   ids: KEGG R00221; MetaCyc DSERDEAM-RXN; SABIO-RK 746; BRENDA BR22833
- phosphoglycerate dehydrogenase (EC 1.1.1.95) [Homo sapiens PHGDH; Mus musculus Phgdh; Saccharomyces cerevisiae S288C SER33, SER3; Escherichia coli K-12 serA; Arabidopsis thaliana PGDH1, PGDH2, PGDH3; Bacillus subtilis subsp. subtilis str. 168 serA]: 3-phospho-D-glycerate + NAD+ = 3-phosphooxypyruvate + NADH + H+
   note: natural substrates
   ids: KEGG R01513; MetaCyc PGLYCDEHYDROG-RXN; SABIO-RK 1684,8970; BRENDA BR29351,BS188712
Gene names in square brackets are Swiss-Prot proteins with that EC number.